bisphenol F (part 4 of 14)
Homo sapiens, Comparative Toxicogenomics Database, MeSH C000611646

- [INS protein co-treated with Dexamethasone co-treated with 1-Methyl-3-isobutylxanthine co-treated with Indomethacin co-treated with bisphenol F] results in increased expression of DAAM2 mRNA (PMID 28628672)
- [INS protein co-treated with Dexamethasone co-treated with 1-Methyl-3-isobutylxanthine co-treated with Indomethacin co-treated with bisphenol F] results in increased expression of DAD1 mRNA (PMID 28628672)
- [INS protein co-treated with Dexamethasone co-treated with 1-Methyl-3-isobutylxanthine co-treated with Indomethacin co-treated with bisphenol F] results in increased expression of DAGLB mRNA (PMID 28628672)
- [INS protein co-treated with Dexamethasone co-treated with 1-Methyl-3-isobutylxanthine co-treated with Indomethacin co-treated with bisphenol F] results in increased expression of DAP mRNA (PMID 28628672)
- [bisphenol F co-treated with Fulvestrant] results in increased methylation of DAXX gene (PMID 31601247)
- [INS protein co-treated with Dexamethasone co-treated with 1-Methyl-3-isobutylxanthine co-treated with Indomethacin co-treated with bisphenol F] results in decreased expression of DCP1A mRNA (PMID 28628672)
- [INS protein co-treated with Dexamethasone co-treated with 1-Methyl-3-isobutylxanthine co-treated with Indomethacin co-treated with bisphenol F] results in decreased expression of DCTD mRNA (PMID 28628672)
- [INS protein co-treated with Dexamethasone co-treated with 1-Methyl-3-isobutylxanthine co-treated with Indomethacin co-treated with bisphenol F] results in increased expression of DCXR mRNA (PMID 28628672)
- [bisphenol F co-treated with Fulvestrant] results in decreased methylation of DDOST gene (PMID 31601247)
- [INS protein co-treated with Dexamethasone co-treated with 1-Methyl-3-isobutylxanthine co-treated with Indomethacin co-treated with bisphenol F] results in increased expression of DDR1 mRNA (PMID 28628672)
- [INS protein co-treated with Dexamethasone co-treated with 1-Methyl-3-isobutylxanthine co-treated with Indomethacin co-treated with bisphenol F] results in decreased expression of DDX19B mRNA (PMID 28628672)
- [INS protein co-treated with Dexamethasone co-treated with 1-Methyl-3-isobutylxanthine co-treated with Indomethacin co-treated with bisphenol F] results in decreased expression of DDX23 mRNA (PMID 28628672)
- [bisphenol F co-treated with Fulvestrant] results in increased methylation of DDX43 gene (PMID 31601247)
- [INS protein co-treated with Dexamethasone co-treated with 1-Methyl-3-isobutylxanthine co-treated with Indomethacin co-treated with bisphenol F] results in decreased expression of DDX5 mRNA (PMID 28628672)
- [INS protein co-treated with Dexamethasone co-treated with 1-Methyl-3-isobutylxanthine co-treated with Indomethacin co-treated with bisphenol F] results in increased expression of DDX6 mRNA (PMID 28628672)
- [INS protein co-treated with Dexamethasone co-treated with 1-Methyl-3-isobutylxanthine co-treated with Indomethacin co-treated with bisphenol F] results in increased expression of DEFB104B mRNA (PMID 28628672)
- [INS protein co-treated with Dexamethasone co-treated with 1-Methyl-3-isobutylxanthine co-treated with Indomethacin co-treated with bisphenol F] results in increased expression of DENND1B mRNA (PMID 28628672)
- [INS protein co-treated with Dexamethasone co-treated with 1-Methyl-3-isobutylxanthine co-treated with Indomethacin co-treated with bisphenol F] results in decreased expression of DENND3 mRNA (PMID 28628672)
- [INS protein co-treated with Dexamethasone co-treated with 1-Methyl-3-isobutylxanthine co-treated with Indomethacin co-treated with bisphenol F] results in increased expression of DEPP1 mRNA (PMID 28628672)
- [INS protein co-treated with Dexamethasone co-treated with 1-Methyl-3-isobutylxanthine co-treated with Indomethacin co-treated with bisphenol F] results in increased expression of DEPTOR mRNA (PMID 28628672)
- [bisphenol F co-treated with Fulvestrant] results in increased methylation of DERA gene (PMID 31601247)
- [INS protein co-treated with Dexamethasone co-treated with 1-Methyl-3-isobutylxanthine co-treated with Indomethacin co-treated with bisphenol F] results in decreased expression of DFFB mRNA (PMID 28628672)
- [INS protein co-treated with Dexamethasone co-treated with 1-Methyl-3-isobutylxanthine co-treated with Indomethacin co-treated with bisphenol F] results in decreased expression of DGAT2 mRNA (PMID 28628672)
- [INS protein co-treated with Dexamethasone co-treated with 1-Methyl-3-isobutylxanthine co-treated with Indomethacin co-treated with bisphenol F] results in increased expression of DGCR2 mRNA (PMID 28628672)
- [INS protein co-treated with Dexamethasone co-treated with 1-Methyl-3-isobutylxanthine co-treated with Indomethacin co-treated with bisphenol F] results in increased expression of DGKA mRNA (PMID 28628672)
- [bisphenol F co-treated with Fulvestrant] results in decreased methylation of DGKD gene (PMID 31601247)
- [bisphenol F co-treated with Fulvestrant] results in increased methylation of DGKZ gene (PMID 31601247)
- [INS protein co-treated with Dexamethasone co-treated with 1-Methyl-3-isobutylxanthine co-treated with Indomethacin co-treated with bisphenol F] results in increased expression of DHFR2 mRNA (PMID 28628672)
- [INS protein co-treated with Dexamethasone co-treated with 1-Methyl-3-isobutylxanthine co-treated with Indomethacin co-treated with bisphenol F] results in decreased expression of DHX37 mRNA (PMID 28628672)
- [INS protein co-treated with Dexamethasone co-treated with 1-Methyl-3-isobutylxanthine co-treated with Indomethacin co-treated with bisphenol F] results in decreased expression of DHX38 mRNA (PMID 28628672)
- [INS protein co-treated with Dexamethasone co-treated with 1-Methyl-3-isobutylxanthine co-treated with Indomethacin co-treated with bisphenol F] results in increased expression of DHX58 mRNA (PMID 28628672)
- [INS protein co-treated with Dexamethasone co-treated with 1-Methyl-3-isobutylxanthine co-treated with Indomethacin co-treated with bisphenol F] results in increased expression of DIO2 mRNA (PMID 28628672)
- [bisphenol F co-treated with Fulvestrant] results in increased methylation of DIP2B gene (PMID 31601247)
- [bisphenol F co-treated with Fulvestrant] affects the methylation of DIP2C gene (PMID 31601247)
- [bisphenol F co-treated with Fulvestrant] results in increased methylation of DIPK1B gene (PMID 31601247)
- [bisphenol F co-treated with Fulvestrant] results in decreased methylation of DKK2 gene (PMID 31601247)
- [INS protein co-treated with Dexamethasone co-treated with 1-Methyl-3-isobutylxanthine co-treated with Indomethacin co-treated with bisphenol F] results in increased expression of DKK3 mRNA (PMID 28628672)
- [INS protein co-treated with Dexamethasone co-treated with 1-Methyl-3-isobutylxanthine co-treated with Indomethacin co-treated with bisphenol F] results in decreased expression of DLG1 mRNA (PMID 28628672)
- [INS protein co-treated with Dexamethasone co-treated with 1-Methyl-3-isobutylxanthine co-treated with Indomethacin co-treated with bisphenol F] results in decreased expression of DLGAP4 mRNA (PMID 28628672)
- [INS protein co-treated with Dexamethasone co-treated with 1-Methyl-3-isobutylxanthine co-treated with Indomethacin co-treated with bisphenol F] results in decreased expression of DMTF1 mRNA (PMID 28628672)
- [INS protein co-treated with Dexamethasone co-treated with 1-Methyl-3-isobutylxanthine co-treated with Indomethacin co-treated with bisphenol F] results in increased expression of DNAAF19 mRNA (PMID 28628672)
- [bisphenol F co-treated with Fulvestrant] results in increased methylation of DNAAF5 gene (PMID 31601247)
- [INS protein co-treated with Dexamethasone co-treated with 1-Methyl-3-isobutylxanthine co-treated with Indomethacin co-treated with bisphenol F] results in decreased expression of DNAAF5 mRNA (PMID 28628672)
- [INS protein co-treated with Dexamethasone co-treated with 1-Methyl-3-isobutylxanthine co-treated with Indomethacin co-treated with bisphenol F] results in decreased expression of DNAH1 mRNA (PMID 28628672)
- [bisphenol F co-treated with Fulvestrant] results in decreased methylation of DNAH3 gene (PMID 31601247)
- [INS protein co-treated with Dexamethasone co-treated with 1-Methyl-3-isobutylxanthine co-treated with Indomethacin co-treated with bisphenol F] results in decreased expression of DNAJA1 mRNA (PMID 28628672)
- [INS protein co-treated with Dexamethasone co-treated with 1-Methyl-3-isobutylxanthine co-treated with Indomethacin co-treated with bisphenol F] results in increased expression of DNAJA4 mRNA (PMID 28628672)
- [INS protein co-treated with Dexamethasone co-treated with 1-Methyl-3-isobutylxanthine co-treated with Indomethacin co-treated with bisphenol F] results in increased expression of DNAJB9 mRNA (PMID 28628672)
- [INS protein co-treated with Dexamethasone co-treated with 1-Methyl-3-isobutylxanthine co-treated with Indomethacin co-treated with bisphenol F] results in increased expression of DNAJC14 mRNA (PMID 28628672)
- [INS protein co-treated with Dexamethasone co-treated with 1-Methyl-3-isobutylxanthine co-treated with Indomethacin co-treated with bisphenol F] results in increased expression of DNAJC4 mRNA (PMID 28628672)
- [4-(2-phenyl-5,7-bis(trifluoromethyl)pyrazolo(1,5-a)pyrimidin-3-yl)phenol co-treated with Cyclosporine] inhibits the reaction [bisphenol F results in decreased phosphorylation of DNM1L protein] (PMID 34023961)
- Cyclosporine inhibits the reaction [bisphenol F results in decreased phosphorylation of DNM1L protein] (PMID 34023961)
- [INS protein co-treated with Dexamethasone co-treated with 1-Methyl-3-isobutylxanthine co-treated with Indomethacin co-treated with bisphenol F] results in increased expression of DOCK7 mRNA (PMID 28628672)
- [INS protein co-treated with Dexamethasone co-treated with 1-Methyl-3-isobutylxanthine co-treated with Indomethacin co-treated with bisphenol F] results in increased expression of DOLK mRNA (PMID 28628672)
- [INS protein co-treated with Dexamethasone co-treated with 1-Methyl-3-isobutylxanthine co-treated with Indomethacin co-treated with bisphenol F] results in increased expression of DOLPP1 mRNA (PMID 28628672)
- [bisphenol F co-treated with Fulvestrant] results in increased methylation of DOT1L gene (PMID 31601247)
- [INS protein co-treated with Dexamethasone co-treated with 1-Methyl-3-isobutylxanthine co-treated with Indomethacin co-treated with bisphenol F] results in increased expression of DPM2 mRNA (PMID 28628672)
- [INS protein co-treated with Dexamethasone co-treated with 1-Methyl-3-isobutylxanthine co-treated with Indomethacin co-treated with bisphenol F] results in decreased expression of DPP9 mRNA (PMID 28628672)
- [INS protein co-treated with Dexamethasone co-treated with 1-Methyl-3-isobutylxanthine co-treated with Indomethacin co-treated with bisphenol F] results in increased expression of DPY19L1P1 mRNA (PMID 28628672)
- [INS protein co-treated with Dexamethasone co-treated with 1-Methyl-3-isobutylxanthine co-treated with Indomethacin co-treated with bisphenol F] results in increased expression of DRC9 mRNA (PMID 28628672)
- [INS protein co-treated with Dexamethasone co-treated with 1-Methyl-3-isobutylxanthine co-treated with Indomethacin co-treated with bisphenol F] results in increased expression of DRG2 mRNA (PMID 28628672)
- [INS protein co-treated with Dexamethasone co-treated with 1-Methyl-3-isobutylxanthine co-treated with Indomethacin co-treated with bisphenol F] results in decreased expression of DST mRNA (PMID 28628672)
- [bisphenol F co-treated with Fulvestrant] results in decreased methylation of DUSP16 gene (PMID 31601247)
- [bisphenol F co-treated with Fulvestrant] results in decreased methylation of DUSP19 gene (PMID 31601247)
- [INS protein co-treated with Dexamethasone co-treated with 1-Methyl-3-isobutylxanthine co-treated with Indomethacin co-treated with bisphenol F] results in increased expression of DVL2 mRNA (PMID 28628672)
- [bisphenol F co-treated with Fulvestrant] results in decreased methylation of DYNAP gene (PMID 31601247)
- [INS protein co-treated with Dexamethasone co-treated with 1-Methyl-3-isobutylxanthine co-treated with Indomethacin co-treated with bisphenol F] results in decreased expression of DYNC1H1 mRNA (PMID 28628672)
- [INS protein co-treated with Dexamethasone co-treated with 1-Methyl-3-isobutylxanthine co-treated with Indomethacin co-treated with bisphenol F] results in increased expression of DYNC1I2 mRNA (PMID 28628672)
- [bisphenol F co-treated with Fulvestrant] results in increased methylation of DZIP1 gene (PMID 31601247)
- [INS protein co-treated with Dexamethasone co-treated with 1-Methyl-3-isobutylxanthine co-treated with Indomethacin co-treated with bisphenol F] results in increased expression of DZIP3 mRNA (PMID 28628672)
- [INS protein co-treated with Dexamethasone co-treated with 1-Methyl-3-isobutylxanthine co-treated with Indomethacin co-treated with bisphenol F] results in increased expression of EAPP mRNA (PMID 28628672)
- [INS protein co-treated with Dexamethasone co-treated with 1-Methyl-3-isobutylxanthine co-treated with Indomethacin co-treated with bisphenol F] results in increased expression of EBF3 mRNA (PMID 28628672)
- [INS protein co-treated with Dexamethasone co-treated with 1-Methyl-3-isobutylxanthine co-treated with Indomethacin co-treated with bisphenol F] results in decreased expression of EDARADD mRNA (PMID 28628672)
- [INS protein co-treated with Dexamethasone co-treated with 1-Methyl-3-isobutylxanthine co-treated with Indomethacin co-treated with bisphenol F] results in increased expression of EDC3 mRNA (PMID 28628672)
- [INS protein co-treated with Dexamethasone co-treated with 1-Methyl-3-isobutylxanthine co-treated with Indomethacin co-treated with bisphenol F] results in decreased expression of EDEM1 mRNA (PMID 28628672)
- [INS protein co-treated with Dexamethasone co-treated with 1-Methyl-3-isobutylxanthine co-treated with Indomethacin co-treated with bisphenol F] results in increased expression of EDEM2 mRNA (PMID 28628672)
- [INS protein co-treated with Dexamethasone co-treated with 1-Methyl-3-isobutylxanthine co-treated with Indomethacin co-treated with bisphenol F] results in decreased expression of EEF1A1 mRNA (PMID 28628672)
- [INS protein co-treated with Dexamethasone co-treated with 1-Methyl-3-isobutylxanthine co-treated with Indomethacin co-treated with bisphenol F] results in decreased expression of EEF1A1P22 mRNA (PMID 28628672)
- [INS protein co-treated with Dexamethasone co-treated with 1-Methyl-3-isobutylxanthine co-treated with Indomethacin co-treated with bisphenol F] results in decreased expression of EEF1B2 mRNA (PMID 28628672)
- [INS protein co-treated with Dexamethasone co-treated with 1-Methyl-3-isobutylxanthine co-treated with Indomethacin co-treated with bisphenol F] results in decreased expression of EEF2 mRNA (PMID 28628672)
- [bisphenol F co-treated with Fulvestrant] results in decreased methylation of EFNA2 gene (PMID 31601247)
- [INS protein co-treated with Dexamethasone co-treated with 1-Methyl-3-isobutylxanthine co-treated with Indomethacin co-treated with bisphenol F] results in increased expression of EFNB1 mRNA (PMID 28628672)
- [INS protein co-treated with Dexamethasone co-treated with 1-Methyl-3-isobutylxanthine co-treated with Indomethacin co-treated with bisphenol F] results in increased expression of EGFLAM mRNA (PMID 28628672)
- [bisphenol F co-treated with Fulvestrant] results in increased methylation of EHBP1 gene (PMID 31601247)
- [INS protein co-treated with Dexamethasone co-treated with 1-Methyl-3-isobutylxanthine co-treated with Indomethacin co-treated with bisphenol F] results in increased expression of EID2 mRNA (PMID 28628672)
- [INS protein co-treated with Dexamethasone co-treated with 1-Methyl-3-isobutylxanthine co-treated with Indomethacin co-treated with bisphenol F] results in increased expression of EIF1AD mRNA (PMID 28628672)
- [INS protein co-treated with Dexamethasone co-treated with 1-Methyl-3-isobutylxanthine co-treated with Indomethacin co-treated with bisphenol F] results in decreased expression of EIF2B5 mRNA (PMID 28628672)
- [INS protein co-treated with Dexamethasone co-treated with 1-Methyl-3-isobutylxanthine co-treated with Indomethacin co-treated with bisphenol F] results in decreased expression of EIF3A mRNA (PMID 28628672)
- [INS protein co-treated with Dexamethasone co-treated with 1-Methyl-3-isobutylxanthine co-treated with Indomethacin co-treated with bisphenol F] results in decreased expression of EIF3L mRNA (PMID 28628672)
- [INS protein co-treated with Dexamethasone co-treated with 1-Methyl-3-isobutylxanthine co-treated with Indomethacin co-treated with bisphenol F] results in increased expression of EIF4E mRNA (PMID 28628672)
- [INS protein co-treated with Dexamethasone co-treated with 1-Methyl-3-isobutylxanthine co-treated with Indomethacin co-treated with bisphenol F] results in increased expression of EIF4EBP2 mRNA (PMID 28628672)
- [INS protein co-treated with Dexamethasone co-treated with 1-Methyl-3-isobutylxanthine co-treated with Indomethacin co-treated with bisphenol F] results in increased expression of EIF4ENIF1 mRNA (PMID 28628672)
- [INS protein co-treated with Dexamethasone co-treated with 1-Methyl-3-isobutylxanthine co-treated with Indomethacin co-treated with bisphenol F] results in decreased expression of EIF4G1 mRNA (PMID 28628672)
- [INS protein co-treated with Dexamethasone co-treated with 1-Methyl-3-isobutylxanthine co-treated with Indomethacin co-treated with bisphenol F] results in decreased expression of EIF4G2 mRNA (PMID 28628672)
- [INS protein co-treated with Dexamethasone co-treated with 1-Methyl-3-isobutylxanthine co-treated with Indomethacin co-treated with bisphenol F] results in decreased expression of EIF4H mRNA (PMID 28628672)
- [INS protein co-treated with Dexamethasone co-treated with 1-Methyl-3-isobutylxanthine co-treated with Indomethacin co-treated with bisphenol F] results in decreased expression of EIF6 mRNA (PMID 28628672)
- [INS protein co-treated with Dexamethasone co-treated with 1-Methyl-3-isobutylxanthine co-treated with Indomethacin co-treated with bisphenol F] results in increased expression of ELAC1 mRNA (PMID 28628672)
- [INS protein co-treated with Dexamethasone co-treated with 1-Methyl-3-isobutylxanthine co-treated with Indomethacin co-treated with bisphenol F] results in increased expression of ELAPOR2 mRNA (PMID 28628672)
- [bisphenol F co-treated with Fulvestrant] results in decreased methylation of ELMO1 gene (PMID 31601247)
- [INS protein co-treated with Dexamethasone co-treated with 1-Methyl-3-isobutylxanthine co-treated with Indomethacin co-treated with bisphenol F] results in decreased expression of ELMO2 mRNA (PMID 28628672)
- [INS protein co-treated with Dexamethasone co-treated with 1-Methyl-3-isobutylxanthine co-treated with Indomethacin co-treated with bisphenol F] results in decreased expression of ELOVL6 mRNA (PMID 28628672)
- [bisphenol F co-treated with Fulvestrant] results in decreased methylation of EML6 gene (PMID 31601247)
- [INS protein co-treated with Dexamethasone co-treated with 1-Methyl-3-isobutylxanthine co-treated with Indomethacin co-treated with bisphenol F] results in increased expression of EN1 mRNA (PMID 28628672)
- [INS protein co-treated with Dexamethasone co-treated with 1-Methyl-3-isobutylxanthine co-treated with Indomethacin co-treated with bisphenol F] results in increased expression of ENPP1 mRNA (PMID 28628672)
- [INS protein co-treated with Dexamethasone co-treated with 1-Methyl-3-isobutylxanthine co-treated with Indomethacin co-treated with bisphenol F] results in decreased expression of ENPP2 mRNA (PMID 28628672)
- [bisphenol F co-treated with Fulvestrant] affects the methylation of ENPP6 gene (PMID 31601247)
- [INS protein co-treated with Dexamethasone co-treated with 1-Methyl-3-isobutylxanthine co-treated with Indomethacin co-treated with bisphenol F] results in decreased expression of ENTPD6 mRNA (PMID 28628672)
- [INS protein co-treated with Dexamethasone co-treated with 1-Methyl-3-isobutylxanthine co-treated with Indomethacin co-treated with bisphenol F] results in decreased expression of EOGT mRNA (PMID 28628672)
- [INS protein co-treated with Dexamethasone co-treated with 1-Methyl-3-isobutylxanthine co-treated with Indomethacin co-treated with bisphenol F] results in decreased expression of EP400 mRNA (PMID 28628672)
- [bisphenol F co-treated with Fulvestrant] results in increased methylation of EPHA8 gene (PMID 31601247)
- [INS protein co-treated with Dexamethasone co-treated with 1-Methyl-3-isobutylxanthine co-treated with Indomethacin co-treated with bisphenol F] results in increased expression of EPHB6 mRNA (PMID 28628672)
- [INS protein co-treated with Dexamethasone co-treated with 1-Methyl-3-isobutylxanthine co-treated with Indomethacin co-treated with bisphenol F] results in increased expression of EPHX1 mRNA (PMID 28628672)
- [INS protein co-treated with Dexamethasone co-treated with 1-Methyl-3-isobutylxanthine co-treated with Indomethacin co-treated with bisphenol F] results in decreased expression of EPS8 mRNA (PMID 28628672)
- [INS protein co-treated with Dexamethasone co-treated with 1-Methyl-3-isobutylxanthine co-treated with Indomethacin co-treated with bisphenol F] results in increased expression of ERAL1 mRNA (PMID 28628672)
- [bisphenol F co-treated with Fulvestrant] results in decreased methylation of ERBB2 gene (PMID 31601247)
- [INS protein co-treated with Dexamethasone co-treated with 1-Methyl-3-isobutylxanthine co-treated with Indomethacin co-treated with bisphenol F] results in increased expression of ERBB2 mRNA (PMID 28628672)
- [bisphenol F co-treated with Fulvestrant] results in increased methylation of ERC1 gene (PMID 31601247)
- [INS protein co-treated with Dexamethasone co-treated with 1-Methyl-3-isobutylxanthine co-treated with Indomethacin co-treated with bisphenol F] results in increased expression of ERCC4 mRNA (PMID 28628672)
- [bisphenol F co-treated with Fulvestrant] results in decreased methylation of ERGIC2 gene (PMID 31601247)
- [INS protein co-treated with Dexamethasone co-treated with 1-Methyl-3-isobutylxanthine co-treated with Indomethacin co-treated with bisphenol F] results in increased expression of ERH mRNA (PMID 28628672)
- [INS protein co-treated with Dexamethasone co-treated with 1-Methyl-3-isobutylxanthine co-treated with Indomethacin co-treated with bisphenol F] results in increased expression of ERI3 mRNA (PMID 28628672)
- [INS protein co-treated with Dexamethasone co-treated with 1-Methyl-3-isobutylxanthine co-treated with Indomethacin co-treated with bisphenol F] results in increased expression of ERLIN2 mRNA (PMID 28628672)
- [INS protein co-treated with Dexamethasone co-treated with 1-Methyl-3-isobutylxanthine co-treated with Indomethacin co-treated with bisphenol F] results in decreased expression of ERMARD mRNA (PMID 28628672)
- [bisphenol A co-treated with bisphenol F co-treated with bisphenol S] results in decreased expression of ESR1 protein (PMID 31995776)
- bisphenol F binds to and results in increased activity of ESR1 protein (PMID 28591870)
- [INS protein co-treated with Dexamethasone co-treated with 1-Methyl-3-isobutylxanthine co-treated with Indomethacin co-treated with bisphenol F] results in decreased expression of ETFA mRNA (PMID 28628672)
- [bisphenol F co-treated with Fulvestrant] results in decreased methylation of EVPL gene (PMID 31601247)
- [INS protein co-treated with Dexamethasone co-treated with 1-Methyl-3-isobutylxanthine co-treated with Indomethacin co-treated with bisphenol F] results in decreased expression of EXOC3 mRNA (PMID 28628672)
- [INS protein co-treated with Dexamethasone co-treated with 1-Methyl-3-isobutylxanthine co-treated with Indomethacin co-treated with bisphenol F] results in increased expression of EXOC8 mRNA (PMID 28628672)
- [INS protein co-treated with Dexamethasone co-treated with 1-Methyl-3-isobutylxanthine co-treated with Indomethacin co-treated with bisphenol F] results in increased expression of EXOSC3 mRNA (PMID 28628672)
- [INS protein co-treated with Dexamethasone co-treated with 1-Methyl-3-isobutylxanthine co-treated with Indomethacin co-treated with bisphenol F] results in increased expression of EXT2 mRNA (PMID 28628672)
- [bisphenol F co-treated with Fulvestrant] results in decreased methylation of EYA1 gene (PMID 31601247)
- [bisphenol F co-treated with Fulvestrant] results in decreased methylation of EYA2 gene (PMID 31601247)
- [bisphenol F co-treated with Fulvestrant] results in decreased methylation of EYA3 gene (PMID 31601247)
- [bisphenol F co-treated with Fulvestrant] results in decreased methylation of F8 gene (PMID 31601247)
- [bisphenol A co-treated with bisphenol F co-treated with bisphenol S] results in increased expression of FABP4 mRNA (PMID 35736896)
- [bisphenol A co-treated with bisphenol F co-treated with bisphenol S] results in increased expression of FABP4 protein (PMID 35736896)
- [bisphenol F co-treated with Dexamethasone co-treated with 1-Methyl-3-isobutylxanthine co-treated with INS protein] affects the expression of FABP4 protein (PMID 33865937)
- [bisphenol F co-treated with Dexamethasone co-treated with 1-Methyl-3-isobutylxanthine co-treated with INS protein] results in increased expression of FABP4 mRNA (PMID 33865937)
- [bisphenol F co-treated with Fulvestrant] results in decreased methylation of FABP5P3 gene (PMID 31601247)
- [INS protein co-treated with Dexamethasone co-treated with 1-Methyl-3-isobutylxanthine co-treated with Indomethacin co-treated with bisphenol F] results in increased expression of FADS2 mRNA (PMID 28628672)
- [bisphenol F co-treated with Fulvestrant] results in increased methylation of FAM107B gene (PMID 31601247)
- [bisphenol F co-treated with Fulvestrant] results in decreased methylation of FAM111A gene (PMID 31601247)
- [INS protein co-treated with Dexamethasone co-treated with 1-Methyl-3-isobutylxanthine co-treated with Indomethacin co-treated with bisphenol F] results in increased expression of FAM114A2 mRNA (PMID 28628672)
- [INS protein co-treated with Dexamethasone co-treated with 1-Methyl-3-isobutylxanthine co-treated with Indomethacin co-treated with bisphenol F] results in decreased expression of FAM120A mRNA (PMID 28628672)
- [INS protein co-treated with Dexamethasone co-treated with 1-Methyl-3-isobutylxanthine co-treated with Indomethacin co-treated with bisphenol F] results in decreased expression of FAM120B mRNA (PMID 28628672)
- [INS protein co-treated with Dexamethasone co-treated with 1-Methyl-3-isobutylxanthine co-treated with Indomethacin co-treated with bisphenol F] results in decreased expression of FAM156A mRNA (PMID 28628672)
- [INS protein co-treated with Dexamethasone co-treated with 1-Methyl-3-isobutylxanthine co-treated with Indomethacin co-treated with bisphenol F] results in decreased expression of FAM162A mRNA (PMID 28628672)
- [INS protein co-treated with Dexamethasone co-treated with 1-Methyl-3-isobutylxanthine co-treated with Indomethacin co-treated with bisphenol F] results in increased expression of FAM171B mRNA (PMID 28628672)
- [bisphenol F co-treated with Fulvestrant] results in increased methylation of FAM184B gene (PMID 31601247)
- [INS protein co-treated with Dexamethasone co-treated with 1-Methyl-3-isobutylxanthine co-treated with Indomethacin co-treated with bisphenol F] results in increased expression of FAM199X mRNA (PMID 28628672)
- [bisphenol F co-treated with Fulvestrant] results in increased methylation of FAM200C gene (PMID 31601247)
- [INS protein co-treated with Dexamethasone co-treated with 1-Methyl-3-isobutylxanthine co-treated with Indomethacin co-treated with bisphenol F] results in decreased expression of FAM20C mRNA (PMID 28628672)
- [INS protein co-treated with Dexamethasone co-treated with 1-Methyl-3-isobutylxanthine co-treated with Indomethacin co-treated with bisphenol F] results in decreased expression of FAM219B mRNA (PMID 28628672)
- [INS protein co-treated with Dexamethasone co-treated with 1-Methyl-3-isobutylxanthine co-treated with Indomethacin co-treated with bisphenol F] results in increased expression of FAM222A mRNA (PMID 28628672)
- [INS protein co-treated with Dexamethasone co-treated with 1-Methyl-3-isobutylxanthine co-treated with Indomethacin co-treated with bisphenol F] results in increased expression of FAM234B mRNA (PMID 28628672)
- [INS protein co-treated with Dexamethasone co-treated with 1-Methyl-3-isobutylxanthine co-treated with Indomethacin co-treated with bisphenol F] results in increased expression of FAM241A mRNA (PMID 28628672)
- [INS protein co-treated with Dexamethasone co-treated with 1-Methyl-3-isobutylxanthine co-treated with Indomethacin co-treated with bisphenol F] results in decreased expression of FAM32A mRNA (PMID 28628672)
- [INS protein co-treated with Dexamethasone co-treated with 1-Methyl-3-isobutylxanthine co-treated with Indomethacin co-treated with bisphenol F] results in increased expression of FAM78A mRNA (PMID 28628672)
- [INS protein co-treated with Dexamethasone co-treated with 1-Methyl-3-isobutylxanthine co-treated with Indomethacin co-treated with bisphenol F] results in increased expression of FAM98C mRNA (PMID 28628672)
